PTGES3
Organism: Homo sapiens

Complexes listed under this subunit:
HT_DM_Cluster246: MVD, PTGES3, AARSD1 [Compleat; PMID 22036573]
p23 protein complex: HNRNPA2B1, PTGES3, Q86W51 [CORUM; PMID 14675759]
p23 protein complex: PDCD6, HNRNPA2B1, PTGES3 [Compleat; PMID 14675759]
ProstaglandinE2_byPTGES3: PTGES3 x2 [CellChatDB, CellPhoneDB, PDB; PDB:1ejf]
HT_DM_Cluster170: PSMD9, STATH, PTGES3, LDLRAP1, FAM43B, FAM43A [Compleat; PMID 22036573]
telomerase holoenzyme complex: TERT, DKC1, PTGES3, SMG6, TEP1, WRAP53 [Compleat; PMID 12699629, 19179534, 12135483]